4-hydroxycoumarin synthase
EC 2.3.1.208
Class: Transferases > Acyltransferases > Transferring groups other than aminoacyl groups
Systematic name: malonyl-CoA:2-hydroxybenzoyl-CoA malonyltransferase
Also called: BIS2; BIS3

## Reaction
malonyl-CoA + 2-hydroxybenzoyl-CoA = 2 CoA + 4-hydroxycoumarin + CO2

## Reactions in KEGG
Malonyl-CoA + 2-Hydroxybenzoyl-CoA <=> 2 CoA + 4-Hydroxycoumarin + CO2 (R10173)

## Substrates
malonyl-CoA; 2-hydroxybenzoyl-CoA

## Products
CoA; 4-hydroxycoumarin; CO2

## Comment
The enzyme, a polyketide synthase, can also accept benzoyl-CoA as substrate, which it condenses with 3 malonyl-CoA molecules to form 3,5-dihydroxybiphenyl (cf. EC 2.3.1.177, biphenyl synthase) [1].

## Orthologs
3,5-dihydroxybiphenyl/4-hydroxycoumarin synthase (BIS, K21384)

## History
EC 2.3.1.208 created 2012

## References
Liu B et al. A novel 4-hydroxycoumarin biosynthetic pathway. Plant Mol Biol 72:17-25 (2010) PMID:19757094
